Schematic model of Wnt- and SHH pathways working interdependently in GBM based upon observations in this study
CSNK1A1 and Gli2 as Novel Targets Identified Through an Integrative Analysis of Gene Expression Data, Protein-Protein Interaction and Pathways Networks in Glioblastoma Tumors: Can These Two Be Antagonistic Proteins?. Seema Mishra. Cancer Inform. 2014;13:93-108. PMC4213195, F5

A schematic model of Wnt- and SHH pathways working interdependently in GBM based upon observations in this study. As observed from PPI network and betweenness centrality measures, CSNK1A1 molecule is directly connected to both Gli2 in SHH pathway and CTNNB1 in Wnt pathway, all these three molecules having high betweenness centrality. These are considered as plausible drug targets based on this study and denoted as diamond-shaped nodes. CSNK1A1 is indirectly connected to SMO in SHH pathway. The arrows indicate that the overexpression of CSNK1A1 leads to phosphorylation of CTNNB1 and SMO (indicated by “P” in the nodes), thereby inactivating these two pathways, for which evidence is present in literature. However, the cross-talk between CSNK1A1 and Gli2 is not available to the best of knowledge, and therefore, needs to be studied further. It is surmised that since Wnt and SHH pathways appear to be aberrantly activated in GBMs in this study, despite upregulation and significant differential gene expression of CSNK1A1 in tumors, Gli2 molecule may simply be acting as an antagonist of CSNK1A1. It may diminish the effect of CSNK1A1 on CTNNB1 and SMO, or inhibit CSNK1A1 altogether, leading to aberrant activation of these pathways.

Automatic matches of the figure's words to Homo sapiens gene names (unchecked): SHH, SMO, GLI2, CSNK1A1, CTNNB1
